A drug

Efficacy
- Laxative, Supplement (nutrient)

Name of this drug: Malt extract (JAN)
KEGG drug D04960

Classification
- Therapeutic category of drugs in Japan > 3  Agents affecting metabolism > 32  Nutrients, tonics > 327  Pediatric agents > 3272  Malt extracts
- Classification of Japanese OTC drugs > Agents for digestive organs > 17 Cathartics
- Risk category of Japanese OTC drugs > Third-class OTC drugs > Crude drugs > Malt extract

Comment
- Malt extract is the millet jelly one that starch is saccharified by malt, the potassium carbonate is added, and the decompression concentrate was done.
- Therapeutic category: 3272
- Product: D04960<JP>

Cross-references
- CAS: 8002-48-0
- PubChem: 17398234
